# SERK2, somatic embryogenesis receptor kinase 2 (Arabidopsis thaliana)

Lipid-related gene in the LIPID MAPS Proteome Database (LMP011293). Gene ID 840320. UniProt Q9XIC7.

Synonyms: ATSERK2; F23M19.11; F23M19_11; SERK2; somatic embryogenesis receptor-like kinase 2
EC Number: 2.7.11.1
Summary: Plasma membrane LRR receptor-like serine threonine kinase expressed during embryogenesis in locules until stage 6 anthers, with higher expression in the tapetal cell layer. SERK1 and SERK2 receptor kinases function redundantly as an important control point for sporophytic development controlling male gametophyte production.
Catalytic Activity: ATP + a protein = ADP + a phosphoprotein.
Disruption Phenotype: No visible phenotype. Serk1 and serk2 double mutants are completely male sterile due to a failure in tapetum specification. {ECO:0000269 PubMed:16284305, ECO:0000269 PubMed:16284306}.
Function: Serine/threonine-kinase involved in brassinosteroid- dependent and -independent signaling pathways. Acts redundantly with SERK1 as a control point for sporophytic development controlling male gametophyte production. {ECO:0000269 PubMed:18667726}.
Ptm: Autophosphorylated. {ECO:0000269 PubMed:19105183}.
Similarity: Belongs to the protein kinase superfamily. Ser/Thr protein kinase family. {ECO:0000255 PROSITE-ProRule:PRU00159}.
Similarity: Contains 1 protein kinase domain. {ECO:0000255 PROSITE-ProRule:PRU00159}.
Similarity: Contains 4 LRR (leucine-rich) repeats. {ECO:0000305}.
Subcellular Location: Cell membrane {ECO:0000269 PubMed:16284305}; Single-pass type I membrane protein {ECO:0000269 PubMed:16284305}.
Subunit: Homo- and heterodimer. Component of the SERK1 signaling complex, composed of KAPP, CDC48A, GRF6 or GRF7, SERK1, SERK2, SERK3/BAK1 and BRI1 (By similarity). Interacts with the EF-Tu receptor EFR and FLS2 in a specific ligand-induced manner. {ECO:0000250, ECO:0000269 PubMed:16284305, ECO:0000269 PubMed:21693696}.
Tissue Specificity: Expressed in flowers, tapetum, developing microspores, all cells of the embryo sac, provascular strands and developing vascular bundles. Low expression in adult vascular tissue. {ECO:0000269 PubMed:16284305}.
GO function: ATP binding (IEA); lipid binding (IEA); protein serine/threonine kinase activity (IEA); receptor serine/threonine kinase binding (IPI)
GO process: brassinosteroid mediated signaling pathway (IMP); microsporogenesis (IMP); pollen maturation (IMP)
GO component: integral component of membrane (IEA); plasma membrane (IDA)
Domains: Concanavalin A-like lectin/glucanase domain; Leucine-rich repeat; Leucine-rich repeat-containing N-terminal, type 2; Protein kinase domain; Protein kinase, ATP binding site; Protein kinase-like domain; Serine-threonine/tyrosine-protein kinase catalytic domain; Serine/threonine-protein kinase, active site